One subsystem of iDPM21RW: Model of Dolosigranulum pigrum 83VPs KB5 (BioModels MODEL2012220003), a genome-scale metabolic model of Dolosigranulum pigrum: 6 reactions and 3 genes.

- FAD + H+ + NADH => FADH2 + NAD+ in the cytosol. FAD reductase (EC 1.5.1.37, 1.5.1.36, 1.5.1.45), encoded by WP_111950413.1. Rhea 30150, 30147; KEGG R09748; MetaNetX MNXR99215.
- FAD + H+ + NADPH => FADH2 + NADP+ in the cytosol. FAD reductase (EC 1.5.1.45, 1.5.1.30), encoded by WP_077862420.1. Rhea 30153, 30154; KEGG R09520; MetaNetX MNXR99216.
- H+ + NADPH + Riboflavin => NADP+ + Reduced riboflavin in the cytosol. Flavin reductase (EC 1.5.1.30, 1.5.1.41), encoded by WP_077862420.1. Rhea 19377, 19378; KEGG R05707; MetaNetX MNXR99601.
- ATP + Riboflavin => ADP + FMN + H+ in the cytosol. Riboflavin kinase (EC 2.7.1.26), encoded by WP_111974643.1. Rhea 14359, 14360; KEGG R00549; MetaNetX MNXR103429.
- ATP + FMN + H+ => FAD + Diphosphate in the cytosol. FMN adenylyltransferase (EC 2.7.7.2), encoded by WP_111974643.1. Rhea 17240, 17238; KEGG R00161; MetaNetX MNXR95501.
- FMN + H+ + NADPH => Reduced FMN + NADP+ in the cytosol. FMN reductase (EC 1.5.1.39, 1.5.1.38, 1.5.1.-), encoded by WP_077862420.1. Rhea 21627, 50759; KEGG R05706; MetaNetX MNXR99597.

Genes: WP_111950413.1, WP_077862420.1, WP_111974643.1

Subsystem: Riboflavin metabolism - Dolosigranulum pigrum